tipifarnib
Homo sapiens, Comparative Toxicogenomics Database, MeSH C402769

Tipifarnib results in decreased activity of protein:
- CSF2 (PMID 22315502)
- RHEB (PMID 20554106)

Tipifarnib results in decreased metabolism of protein:
- HRAS (PMID 15728126)

Interactions in context:
- ABCB1 gene SNP affects the susceptibility to tipifarnib (PMID 15122075)
- tipifarnib inhibits the reaction [CSF2 protein results in increased phosphorylation of AKT1 protein] (PMID 22315502)
- [tipifarnib co-treated with Paclitaxel] results in increased activity of CASP3 protein (PMID 15728126)
- [Tamoxifen co-treated with tipifarnib] results in decreased expression of CCND1 protein (PMID 17876043)
- [Tamoxifen co-treated with tipifarnib] results in increased expression of CDKN1B protein (PMID 17876043)
- tipifarnib inhibits the reaction [CSF2 protein results in decreased phosphorylation of MAPK1 protein] (PMID 22315502)
- tipifarnib inhibits the reaction [CSF2 protein results in decreased phosphorylation of MAPK3 protein] (PMID 22315502)
- [tipifarnib co-treated with Paclitaxel] affects the localization of CYCS protein (PMID 15728126)
- tipifarnib inhibits the reaction [[MVK protein mutant form results in increased susceptibility to lipopolysaccharide, E coli O55-B5] which results in increased secretion of IL1B protein] (PMID 21430599)
- [tipifarnib co-treated with Simvastatin] results in decreased phosphorylation of MAPK1 protein (PMID 19383813)
- [tipifarnib co-treated with Simvastatin] results in decreased phosphorylation of MAPK3 protein (PMID 19383813)
- tipifarnib inhibits the reaction [MVK protein mutant form results in increased susceptibility to lipopolysaccharide, E coli O55-B5] (PMID 21430599)
- [tipifarnib results in decreased activity of RHEB protein] which results in increased susceptibility to Cisplatin (PMID 20554106)

Effects on cell and tissue processes:
- tipifarnib promotes the reaction [Paclitaxel results in increased apoptotic process], in Cell Line, Tumor (PMID 15728126)
- tipifarnib results in increased apoptotic process, in Cell Line, Tumor (PMID 15728126)
- [Tamoxifen co-treated with tipifarnib] results in decreased cell cycle, in Mammary Glands, Human, Cell Line, Tumor (PMID 17876043)
- [Tamoxifen co-treated with tipifarnib] results in decreased cell population proliferation, in Mammary Glands, Human, Cell Line, Tumor (PMID 17876043)
- Tamoxifen promotes the reaction [tipifarnib results in decreased cell population proliferation], in Mammary Glands, Human, Cell Line, Tumor (PMID 17876043)
- [tipifarnib co-treated with Estrogens deficiency] results in decreased cell population proliferation, in Mammary Glands, Human, Cell Line, Tumor (PMID 17876043)
- tipifarnib promotes the reaction [Docetaxel results in decreased cell population proliferation], in Colon, Cell Line, Tumor (PMID 15970518)
- tipifarnib promotes the reaction [Docetaxel results in decreased cell population proliferation], in Epidermis, Cell Line, Tumor (PMID 15970518)
- tipifarnib promotes the reaction [Docetaxel results in decreased cell population proliferation], in Breast, Cell Line, Tumor (PMID 15970518)
- tipifarnib promotes the reaction [Docetaxel results in decreased cell population proliferation], in Cell Line, Tumor (PMID 15728126)
- tipifarnib promotes the reaction [Paclitaxel results in decreased cell population proliferation], in Cell Line, Tumor (PMID 15728126)
- tipifarnib promotes the reaction [Tamoxifen results in decreased cell population proliferation], in Mammary Glands, Human, Cell Line, Tumor (PMID 17876043)
- tipifarnib results in decreased cell population proliferation, in Mammary Glands, Human, Cell Line, Tumor (PMID 17876043)
- tipifarnib inhibits the reaction [[MVK protein mutant form results in increased susceptibility to lipopolysaccharide, E coli O55-B5] which results in increased positive regulation of inflammatory response], in Monocytes (PMID 21430599)
